HIF-1 signaling pathway
Signed signalling graph, receptors to effectors. Organism: Homo sapiens.
Genes (102): AKT1, AKT2, AKT3, ALDOA, ANGPT1, ANGPT2, ANGPT4, ARNT, BCL2, CAMK2A, CAMK2B, CAMK2D, CAMK2G, CDKN1A, CDKN1B, CREBBP, CYBB, EDN1, EGF, EGFR, EGLN1, EGLN2, EGLN3, EIF4E, EIF4E1B, EIF4E2, EIF4EBP1, ELOB, ELOC, ENO1, ENO2, ENO3, EP300, EPO, ERBB2, FLT1, GAPDH, HIF1A, HK1, HK2, HK3, HKDC1, HMOX1, IFNG, IFNGR1, IFNGR2, IGF1, IGF1R, IL6, IL6R, INS, INSR, LDHA, LTBR, MAP2K1, MAP2K2, MAPK1, MAPK3, MKNK1, MKNK2, MTOR, NFKB1, NOS2, NOS3, NOX1, NOX3, NPPA, PDHA1, PDHA2, PDHB, PDK1, PFKFB3, PFKL, PGK1, PIK3CA, PIK3CB, PIK3CD, PIK3CG, PIK3R1, PIK3R2, PIK3R3, PIK3R5, PLCG1, PLCG2, PRKCA, PRKCB, PRKCG, RBX1, RELA, RPS6, RPS6KB1, RPS6KB2, SERPINE1, SLC2A1, STAT3, TEK, TF, TFRC, TIMP1, TLR4, VEGFA, VHL

- EGF (any of EGF, IGF1, INS) activates (+) EGFR
- EGFR (any of EGFR, ERBB2, IGF1R, INSR) activates (+) PIK3R5; MAP2K1
- MAP2K1 (any of MAP2K1, MAP2K2) activates (+) MAPK1
- MAPK1 (any of MAPK1, MAPK3) activates (+) MKNK2
- MAPK1 (any of MAPK1, MAPK3) inhibits (-) EIF4EBP1
- MKNK2 (any of MKNK2, MKNK1) activates (+) EIF4E
- PIK3R5 (any of PIK3R5, PIK3CA, PIK3CB, PIK3CD, PIK3CG, PIK3R1, PIK3R2, PIK3R3) activates (+) AKT3
- AKT3 (any of AKT3, AKT1, AKT2) activates (+) MTOR
- RBX1 TCEB2 TCEB1 VHL inhibits (-) HIF1A ARNT CREBBP
- CYBB (any of CYBB, NOX1, NOX3) activates (+) superoxide
- superoxide activates (+) PLCG1
- PLCG1 (any of PLCG1, PLCG2) activates (+) diglyceride; 1D-myo-inositol 1,4,5-trisphosphate
- diglyceride activates (+) PRKCA
- PRKCA (any of PRKCA, PRKCB, PRKCG) activates (+) MTOR
- PRKCA (any of PRKCA, PRKCB, PRKCG) inhibits (-) EGLN2
- MTOR activates (+) RPS6KB1
- MTOR inhibits (-) EIF4EBP1
- EIF4EBP1 inhibits (-) EIF4E
- EIF4E (any of EIF4E, EIF4E1B, EIF4E2) activates (+) HIF1A ARNT CREBBP
- RPS6KB1 (any of RPS6KB1, RPS6KB2) activates (+) RPS6
- RPS6 activates (+) HIF1A ARNT CREBBP
- PDK1 inhibits (-) PDHA1
- PDHA1 (any of PDHA1, PDHA2, PDHB) activates (+) Glucose metabolism
- calcium atom activates (+) CAMK2A
- CAMK2A (any of CAMK2A, CAMK2B, CAMK2D, CAMK2G) activates (+) HIF1A ARNT CREBBP
- lipopolysaccharide activates (+) TLR4
- TLR4 activates (+) NFKB1
- IFNG activates (+) IFNGR1
- IFNGR1 (any of IFNGR1, IFNGR2) activates (+) NFKB1
- NFKB1 (any of NFKB1, RELA) activates (+) HIF1A ARNT CREBBP
- IL6 activates (+) IL6R
- IL6R activates (+) STAT3
- STAT3 activates (+) HIF1A ARNT CREBBP
- nitric oxide inhibits (-) EGLN2
- dioxygen activates (+) EGLN2
- iron(2+) activates (+) EGLN2
- L-ascorbic acid activates (+) EGLN2
- 2-oxoglutarate(2-) activates (+) EGLN2
- EGLN2 (any of EGLN2, EGLN3, EGLN1) activates (+) HIF1A ARNT CREBBP
- HIF1A ARNT CREBBP (any of HIF1A, ARNT, CREBBP, EP300) activates (+) SLC2A1; LDHA; PDK1; HK1; PFKL; GAPDH; ALDOA; ENO1; PGK1; PFKFB3; EPO; VEGFA; TF; TFRC; FLT1; EGF; SERPINE1; ANGPT1; TEK; TIMP1; EDN1; NOS2; NOS3; HMOX1; NPPA; LTBR; BCL2; CDKN1A
- CDKN1A (any of CDKN1A, CDKN1B) activates (+) Cell cycle
- BCL2 activates (+) Apoptosis
- LTBR activates (+) Apoptosis
- HMOX1 activates (+) Apoptosis
- NOS3 activates (+) Translation regulation
- NOS2 activates (+) Translation regulation
- TEK activates (+) Angiogenesis
- ANGPT1 (any of ANGPT1, ANGPT2, ANGPT4) activates (+) Angiogenesis
- FLT1 activates (+) Angiogenesis
- TFRC activates (+) Endocytosis
- TF activates (+) Iron transport
- VEGFA activates (+) Angiogenesis
- EPO activates (+) Erythrocyte maturation
- PGK1 activates (+) Glycolysis
- ENO1 (any of ENO1, ENO2, ENO3) activates (+) Glycolysis
- ALDOA activates (+) Glycolysis
- GAPDH activates (+) Glycolysis
- PFKL activates (+) Glycolysis
- HK1 (any of HK1, HK2, HK3, HKDC1) activates (+) Glycolysis
- PDK1 activates (+) Glucose metabolism
- SLC2A1 activates (+) Sugar transport